nr4a2b (ZFIN:ZDB-GENE-040718-103)
GO-CAM causal activity model. Organism: Danio rerio.

Annotated activities:
- nr4a2b acts causally upstream of or within central nervous system neuron differentiation [mutant phenotype: PMID 18822380]
- nr4a2b acts causally upstream of or within forebrain neuron development [mutant phenotype: PMID 18638558]
- nr4a2b acts causally upstream of or within neutrophil homeostasis [genetic interaction: PMID 28637666]
- nr4a2b acts causally upstream of or within dopaminergic neuron differentiation [genetic interaction: PMID 22898306]